sucrose mono-4-isovalerate (cpd34433) in ModelSEED biochemistry

formula C17H30O12, charge 0, mass 426.417; SMILES CC(C)CC(=O)O[C@H]1[C@H](O)[C@@H](O)[C@@H](O[C@]2(CO)O[C@H](CO)[C@@H](O)[C@@H]2O)O[C@@H]1CO; InChIKey XUZMIKFKZAUSGG-IVHWZWKWSA-N

Synonyms: 4-(3-methylbutanoyl)sucrose; 4-(isovaleryl)sucrose; sucrose-4-isovalerate

MetaCyc CPD-19018

Formed in:
- Sucrose + Isovaleryl-CoA <=> CoA + sucrose mono-4-isovalerate (rxn59408)
Consumed in:
- Isovaleryl-CoA + sucrose mono-4-isovalerate <=> CoA + sucrose-2,4-diisovalerate (rxn57256)
- Lauroyl-CoA + sucrose mono-4-isovalerate <=> CoA + sucrose-3-lauroyl-4-isovalerate (rxn58553)
- Isovaleryl-CoA + sucrose mono-4-isovalerate <=> CoA + sucrose-3,4-diisovalerate (rxn58923)
- Isobutyryl-CoA + sucrose mono-4-isovalerate <=> CoA + sucrose-2-isobutyryl-4-isovalerate (rxn58960)
- 2-Methylbutyryl-CoA + sucrose mono-4-isovalerate <=> CoA + sucrose-3-(2-methylbutyryl)-4-isovalerate (rxn59902)
- Isobutyryl-CoA + sucrose mono-4-isovalerate <=> CoA + sucrose-3-isobutanoyl-4-isovalerate (rxn60052)
- Decanoyl-CoA + sucrose mono-4-isovalerate <=> CoA + sucrose-3-decanoyl-4-isovalerate (rxn60674)